SNAPC4: pathway-derived functional interactions
Reactome functional interaction network. Organism: Homo sapiens.

SNAPC4 acts on [catalysis, same complex, shared input] ELL, ELL2, ELL3, ICE1, ICE2, INTS1, INTS10, INTS11, INTS12, INTS13, INTS14, INTS2, INTS3, INTS4, INTS5, INTS6, INTS7, INTS8, INTS9, NABP1, NABP2, ZC3H8.
SNAPC4 is acted on by [activation] PCF11, SSU72, SUPT4H1, SUPT5H.
SNAPC4 is acted on by [expression control, same complex, shared input] POU2F1.
SNAPC4 is functionally linked, without direction, to [same complex, shared input] BDP1, BRF2, CCNK, CCNT1, CCNT2, CDK7, CDK9, CRCP, GTF2A1, GTF2A2, GTF2B, GTF2E1, GTF2E2, GTF2F1, GTF2F2, NCBP1, NCBP2, PHAX, POLR1C, POLR1D, POLR2A, POLR2B, POLR2C, POLR2D, POLR2E, POLR2F, POLR2G, POLR2H, POLR2I, POLR2J, POLR2K, POLR2L, POLR3A, POLR3B, POLR3C, POLR3D, POLR3E, POLR3F, POLR3G, POLR3GL, POLR3H, POLR3K, POU2F2, RPAP2, RPRD1A, RPRD1B, RPRD2, SP1, SRRT, TAF11, TAF13, TAF5, TAF6, TAF8, TAF9, TBP, ZNF143.
SNAPC4 is functionally linked, without direction, to [same complex] SNAPC1, SNAPC2, SNAPC3, SNAPC5.